MNXR159787: reaction in the MetaNetX namespace

Reaction: Nonanoyl-ACP (MNXM1093439) + 3 CO2 (MNXM13) + 6 NADP(+) (MNXM5) + 3 acyl carrier protein = Propanoyl-ACP (MNXM1094048) + 3 carboxyacetyl-[acyl-carrier protein] (MNXM731937) + 6 NADPH (MNXM738702)
Not balanced or not checked.
Compounds:
- Nonanoyl-ACP (MNXM1093439; biggM:nonacp)
- CO2 (MNXM13; chebi:16526), CO2, charge 0, SMILES O=C=O
- NADP(+) (MNXM5; chebi:58349), C21H25N7O17P3, charge -3, SMILES NC(=O)C1=CC=C[N+]([C@@H]2O[C@H](COP(=O)([O-])OP(=O)([O-])OC[C@H]3O[C@@H](N4C=NC5=C4N=CN=C5N)[C@H](OP(=O)([O-])[O-])[C@@H]3O)[C@@H](O)[C@H]2O)=C1
- acyl carrier protein (named as in the source reaction)
- Propanoyl-ACP (MNXM1094048; biggM:propacp)
- carboxyacetyl-[acyl-carrier protein] (MNXM731937; chebi:17330), C3H3O3S*, charge 0, SMILES [*]SC(=O)CC(=O)O
- NADPH (MNXM738702; chebi:57783), C21H26N7O17P3, charge -4, SMILES NC(=O)C1=CN([C@@H]2O[C@H](COP(=O)([O-])OP(=O)([O-])OC[C@H]3O[C@@H](N4C=NC5=C4N=CN=C5N)[C@H](OP(=O)([O-])[O-])[C@@H]3O)[C@@H](O)[C@H]2O)C=CC1

The same reaction in each source database:
- BiGG NONACP: 3 Acyl carrier protein + 3 CO2 CO2 + 6 Nicotinamide adenine dinucleotide phosphate + Nonanoyl-ACP = 3 Malonyl-[acyl-carrier protein] + 6 Nicotinamide adenine dinucleotide phosphate - reduced + Propanoyl-ACP
